CCNP (Homo sapiens): relations recorded in Comparative Toxicogenomics Database
Pathway Commons computed the links between genes from records about chemicals. Many just mean that two genes share a chemical or a treatment in the cited papers.

CCNP is affected by CGP 52608 [PMID 28238834]; Delta(9)-tetrahydrocannabinol [PMID 29691375]; Licochalcone B [PMID 33647349]; Resveratrol [PMID 23557933]; acrylamide [PMID 32763439]; aristolochic acid A [PMID 33212167]; benzo[a]pyrene [PMID 27901495]; sodium arsenite [PMID 34032870].
CCNP is in a complex with RORA.